ModelSEED biochemistry: EC 7.1.3

1 reactions.

H2O [inside] + PPi [inside] => 2 Phosphate [inside] + H+ [outside]
  unnamed reaction, rxn42569; EC 7.1.3.1; dG'0 -3.5 +/- 0.9 kcal/mol (openTECR); MetaCyc TRANS-RXN-370